A human signalling or metabolic network element (an asterisk marks a variant)

## Definition
DNA -> CGAS -> cGAMP -> STING1 -> TBK1 -> IRF3 => (IFNA,IFNB)

## Steps
1) DNA activates CGAS.
2) CGAS leads to cGAMP (Cyclic GMP-AMP).
3) cGAMP activates STING1.
4) STING1 activates TBK1.
5) TBK1 activates IRF3.
6) IRF3 induces expression of (IFNA,IFNB) (IFNA1, IFNA2, IFNA4, IFNA5, IFNA6, IFNA7, IFNA8, IFNA10, IFNA13, IFNA14, IFNA16, IFNA17, IFNA21, IFNB1).

## Metabolites
* DNA (C00039)
* Cyclic GMP-AMP (C20640)

## Genes
* CGAS; cyclic GMP-AMP synthase (GeneID 115004)
* STING1; stimulator of interferon response cGAMP interactor 1 (GeneID 340061)
* TBK1; TANK binding kinase 1 (GeneID 29110)
* IRF3; interferon regulatory factor 3 (GeneID 3661)
* IFNA1; interferon alpha 1 (GeneID 3439)
* IFNA2; interferon alpha 2 (GeneID 3440)
* IFNA4; interferon alpha 4 (GeneID 3441)
* IFNA5; interferon alpha 5 (GeneID 3442)
* IFNA6; interferon alpha 6 (GeneID 3443)
* IFNA7; interferon alpha 7 (GeneID 3444)
* IFNA8; interferon alpha 8 (GeneID 3445)
* IFNA10; interferon alpha 10 (GeneID 3446)
* IFNA13; interferon alpha 13 (GeneID 3447)
* IFNA14; interferon alpha 14 (GeneID 3448)
* IFNA16; interferon alpha 16 (GeneID 3449)
* IFNA17; interferon alpha 17 (GeneID 3451)
* IFNA21; interferon alpha 21 (GeneID 3452)
* IFNB1; interferon beta 1 (GeneID 3456)

The network described above: cGAS-STING signaling pathway
KEGG network element N00395, Homo sapiens
Type: Reference

## Network maps
* CGAS-STING signaling (nt06520)
* Human immunodeficiency virus 1 (HIV-1) (nt06161)
* Herpes simplex virus 1 (HSV-1) (nt06168)
* Human cytomegalovirus (HCMV) (nt06167)
* Shigella (nt06182)

## Pathways
* Cytosolic DNA-sensing pathway (hsa04623)

## References
* Ma Z and Damania B. The cGAS-STING Defense Pathway and Its Counteraction by Viruses. Cell Host Microbe 19:150-8 (2016) doi:10.1016/j.chom.2016.01.010
* Lam E et al. Adenovirus detection by the cGAS/STING/TBK1 DNA sensing cascade. J Virol 88:974-81 (2014) doi:10.1128/JVI.02702-13
* Liu S et al. Phosphorylation of innate immune adaptor proteins MAVS, STING, and TRIF induces IRF3 activation. Science 347:aaa2630 (2015) doi:10.1126/science.aaa2630
* Chen Q et al. Regulation and function of the cGAS-STING pathway of cytosolic DNA sensing. Nat Immunol 17:1142-9 (2016) doi:10.1038/ni.3558
